Pathway figure: Directed acyclic graph (DAG) of the 10 most enriched Gene Ontology (GO) terms and cytokine–cytokine receptor interaction pathways based on KEGG analysis
Paper: The antioxidant and DNA-repair enzyme apurinic/apyrimidinic endonuclease 1 limits the development of tubulointerstitial fibrosis partly by modulating the immune system. Keisuke Maruyama, et al. Sci Rep. 2019;9:7823. PMC6534557, F5
Candidate Homo sapiens genes, from OCR of the figure and alias matching: WNK3, AN, AEN

Caption: Directed acyclic graph (DAG) of the 10 most enriched Gene Ontology (GO) terms and cytokine–cytokine receptor interaction pathways based on KEGG analysis. pCAG-APE1- and pCAG-EGFP-injected unilateral obstructed ureter (UUO) kidneys were compared for differentially-expressed genes. The DAG shows the topological relationships among the 10 most enriched GO terms. Circles and boxes with different colors represent enriched GO terms for biological process and molecular function categories. Every node indicates one GO term; boxes represent the top 10 enriched GO terms and the P value of the enrichment analysis. The enrichment degree is illustrated by color shades, with the darker the shade, the higher the enrichment. (a) The DAG of the 10 most enriched GO terms in the biological process category. Note that immune response was the most enriched GO term among biological processes. (b) The DAG of the 10 most enriched terms for molecular function. Note that catalytic activity was the most enriched GO term among molecular functions. (c) Cytokine–cytokine receptor interaction pathways based on KEGG analysis (KEG map04060)–. Yellow rectangles represent down-regulated genes, whereas red rectangles represent up-regulated genes after pCAG-APE1 injection. Copyright permission of this KEGG pathway map was kindly provided by the Kanehisa laboratory.
